# CABLES1
Organism: Homo sapiens
Identifier: Q8TDN4
Protein name: CDK5 and ABL1 enzyme substrate 1

Regulation collected from pathway and interaction resources:
1. CDK5 (Cyclin-dependent kinase 5) acts on CABLES1 [HINT, HPRD, IntAct, PhosphoPoint, SIGNOR; PMID 20559324, 25852190, 32707033, 33961781, 10896159, 11733001, 11955625]
2. CDK3 (Cyclin-dependent kinase 3) acts on CABLES1 [HPRD, HPRD-phos, PhosphoPoint, PhosphoSite, REACH, SIGNOR, iPTMnet; PMID 11733001, 18691976, 11955625, 18794154]
3. CCNE1 (G1/S-specific cyclin-E1) acts on CABLES1 [HPRD, HPRD-phos, PhosphoSite, iPTMnet; PMID 11733001, 18691976]
4. CDK2 (Cyclin-dependent kinase 2) acts on CABLES1 [PhosphoPoint, SIGNOR, Sparser; PMID 11733001, 11955625]
5. ABL1 (Tyrosine-protein kinase ABL1) acts on CABLES1 [HPRD, PhosphoPoint; PMID 11955625]
6. AKT1 (RAC-alpha serine/threonine-protein kinase) inhibits CABLES1 [PhosphoSite, SIGNOR; PMID 25361894]
7. AR (Androgen receptor) regulates transcription of CABLES1 [HTRIdb; PMID 20610535]
8. TP53 (Cellular tumor antigen p53) induces transcription of CABLES1 [RegNetwork, TRED, TRRUST, DoRothEA confidence A; PMID 11706030]
9. TP73 (Tumor protein p73) induces transcription of CABLES1 [RegNetwork, TRED, TRRUST, DoRothEA confidence A; PMID 11706030]
10. Phosphorylation at Ser48 by CCNE1 [HPRD, KEA; PMID 11733001, 18691976]; CDK3 [HPRD, KEA; PMID 11733001, 18691976]
11. Phosphorylation at Ser273 by CCNE1 [SIGNOR; PMID 11733001]; CDK3 [SIGNOR; PMID 11733001]; CDK2 [SIGNOR; PMID 11733001]
12. Phosphorylation at Thr309 by AKT1 [PhosphoSite, SIGNOR; PMID 25361894]
13. Phosphorylation at Ser313 by CDK3 [HPRD, PhosphoSite, REACH, SIGNOR; PMID 11733001, 18794154]; CDK5 [SIGNOR; PMID 11733001]; CCNE1 [HPRD, PhosphoSite]
14. Phosphorylation at Thr415 by AKT1 [PhosphoSite, SIGNOR; PMID 25361894]
15. Binding partners, no direction known: TP53 [HPRD, SPIKE; PMID 11706030, 14637168, 17145710]

Intercellular roles and location: intracellular